Fcrlb (MGI:MGI:3576487)
Organism: Mus musculus
Type: Gene Ontology causal activity model

Annotated activities:
- Fcrlb acts causally upstream of or within negative regulation of immune response [PMID 20869045]
Other statements:
- Fcrlb (located in cytoplasm) [PMID 15815692]